Pathway: tRNA-queuosine biosynthesis
Organism: Leptospira borgpetersenii serovar Hardjo-bovis (strain JB197)

Class: tRNA modification

Member: NADPH-dependent 7-cyano-7-deazaguanine reductase, gene queF (LBJ_1924), UniProt Q04RM8, EC 1.7.1.13
  7-aminomethyl-7-carbaguanine + 2 NADP(+) = 7-cyano-7-carbaguanine + 2 NADPH + 3 H(+) [RHEA:13409]
  Location: Cytoplasm
  Evidence for the pathway: by sequence model
Member: Queuine tRNA-ribosyltransferase, gene tgt (LBJ_0838), UniProt Q04UC6, EC 2.4.2.29
  7-aminomethyl-7-carbaguanine + guanosine(34) in tRNA = 7-aminomethyl-7-carbaguanosine(34) in tRNA + guanine [RHEA:24104]
  Cofactors: Zn(2+)
  Evidence for the pathway: by sequence model
